Organism: Mus musculus
Source: CORUM 5.0

Subunits:
Atp2b1
Nos1
Snta1

Complex: PMCA1-alpha-1-syntrophin-NOS-1 complex